Organism: Escherichia coli K-12 MG1655
EC: 4.2.1.33
General function: Involved in 3-isopropylmalate dehydratase activity
Specific function: Catalyzes the isomerization between 2-isopropylmalate and 3-isopropylmalate, via the formation of 2-isopropylmaleate

Reactions:
(R)-2-Methylmalate <=> Citraconic acid + Water
Citraconic acid + Water => Citramalic acid

Pathways:
Leucine Biosynthesis (PW000811); Operon: leucine biosynthesis (PW001880); Secondary Metabolite: Leucine biosynthesis (PW000980); Secondary Metabolites: Valine and I-leucine biosynthesis from pyruvate (PW000978)

Metabolites:
2-Isopropylmalic acid; 3-Isopropylmalate; Citraconic acid; D-Erythro-3-Methylmalate; Isopropylmaleate; Water

Gene Ontology:
Component: 3-isopropylmalate dehydratase complex; macromolecular complex; protein complex
Function: 3-isopropylmalate dehydratase activity; carbon-oxygen lyase activity; catalytic activity; hydro-lyase activity; lyase activity
Process: branched chain family amino acid metabolic process; cellular amino acid and derivative metabolic process; cellular amino acid metabolic process; cellular metabolic process; leucine biosynthetic process; leucine metabolic process; metabolic process

References:
PMID 9278503, PMID 16738553, PMID 9600841, PMID 1630901

Protein: 3-isopropylmalate dehydratase small subunit (leuD, b0071, UniProt P30126); also called Alpha-IPM isomerase, IPMI, Isopropylmalate isomerase